Reaction: 7,9,9'-tri-cis-neurosporene (MNXM1370533) + plastoquinol A (MNXM680680) = 9,9'-di-cis-zeta-carotene (MNXM2796) + plastoquinone-9 (MNXM732531)
Not balanced or not checked.
Compounds:
- 7,9,9'-tri-cis-neurosporene (MNXM1370533; chebi:62463), C40H58, charge 0, SMILES CC(C)=CCC/C(C)=C/C=C\C(C)=C/C=C/C(C)=C/C=C/C=C(C)/C=C/C=C(/C)CC/C=C(\C)CCC=C(C)C
- plastoquinol A (MNXM680680; seedM:cpd29046)
- 9,9'-di-cis-zeta-carotene (MNXM2796; chebi:48716), C40H60, charge 0, SMILES CC(C)=CCC/C(C)=C/CC/C(C)=C\C=C\C(C)=C\C=C\C=C(C)\C=C\C=C(\C)CC/C=C(\C)CCC=C(C)C
- plastoquinone-9 (MNXM732531; chebi:28377), C53H80O2, charge 0, SMILES CC(C)=CCC/C(C)=C/CC/C(C)=C/CC/C(C)=C/CC/C(C)=C/CC/C(C)=C/CC/C(C)=C/CC/C(C)=C/CC/C(C)=C/CC1=CC(=O)C(C)=C(C)C1=O

The same reaction in each source database:
- ModelSEED: 2 H+ + Plastoquinone A + 9,9'-Di-cis-zeta-carotene = 7,9,9'-tricis-Neurosporene + plastoquinol A

Names: 9,9'-dicis-zeta-carotene desaturase; RXN-11356.c.plantexp.CPDQT-459_PLASTOQUINONE-9; 9,9'-di-cis-zeta-carotene desaturase
EC numbers: 1.3.5.6 (9,9'-di-cis-zeta-carotene desaturase)
Source identifiers: ModelSEED rxn37617
MetaNetX MNXR182414
